naloxonazine
organism not stated, Comparative Toxicogenomics Database, MeSH C034643

Interactions in context:
- naloxonazine binds to and results in decreased activity of OPRM1 protein (PMID 10802031, 8884884, 9264103)
